Candidate Homo sapiens genes, from OCR of the figure and alias matching: PLG, LAP, SMAD2, SMAD4, SMAD3

Caption: The TGF-ß fibrotic pathway. TGF-ß1 is the most ubiquitous fibrotic cytokine, and it can act in several ways to induce ECM production. TGF-ß1 is activated when extracellular or membrane bound proteins including MMPs, plasmin, and integrins cleave the bound latency-associated protein. Activated-TGF-ß1 binds its heterodimeric receptor, initiating two Smad signaling cascades. In myofibroblasts, Smad3 along with input from the MKK4/Sapk pathway activates production of additional TGF-ß1 and extracellular matrix components including collagen and fibronectin. In non-myofibroblasts, Smad2 and Smad4 ultimately control transdifferentiation into myofibroblasts, upregulating α-smooth muscle actin. Transdifferentiation also requires integrin signaling via focal adhesion kinase and the alternatively spliced ED-A fibronectin.
Paper: Microvascular Targets for Anti-Fibrotic Therapeutics. Kai-Ming T. Pu, et al. Yale J Biol Med. 2013 Dec;86(4):537-554. PMC3848109, F3
Pathway figure: TGF-ß fibrotic pathway
